PDE5A: pathway-derived functional interactions
Reactome functional interaction network. Organism: Homo sapiens.

PDE5A is acted on by [expression control] JUN, TFAP2A.
PDE5A is functionally linked, without direction, to [same complex, shared input] RHOBTB1.